A compound

Properties
  Formula: C31H34O9
  Exact mass: 550.2203
  Mol weight: 550.59

This compound is Lappaol B.
KEGG compound C17685

Cross-references
  PubChem: 96024026
  ChEBI: 81274
